carotenoid cleavage (MetaCyc pathway; reactions matched in BKMS-react)

- crocetin dialdehyde synthase (EC 1.13.11.84): zeaxanthin + 2 O2 = crocetin dialdehyde + 2 3beta-hydroxy-beta-cyclocitral
   note: natural substrates, multi-step reaction
   ids: MetaCyc RXN-8469; BRENDA BR49605,BS415792
- carotenoid-9',10'-cleaving dioxygenase (EC 1.13.11.71) [Homo sapiens BCO2; Mus musculus Bco2]: zeaxanthin + dioxygen = 3-hydroxy-beta-ionone + 4,9-dimethyldodeca-2,4,6,8,10-pentaene-1,12-dial
   note: natural substrates
   ids: MetaCyc RXN-7885
- dye decolorizing peroxidase (EC 1.11.1.19); 9-cis-beta-carotene 9',10'-cleaving dioxygenase (EC 1.13.11.68) [Arabidopsis thaliana CCD7]; carotenoid-9',10'-cleaving dioxygenase (EC 1.13.11.71) [Homo sapiens BCO2; Mus musculus Bco2]: all-trans-beta-carotene + O2 = all-trans-10'-apo-beta-carotenal + beta-ionone
   note: natural substrates
   ids: MetaCyc RXN-10741; SABIO-RK 13048; BRENDA BR50254,BS414366
- no enzyme assigned: all-trans-lycopene + dioxygen = 4,9-dimethyldodeca-2,4,6,8,10-pentaene-1,12-dial + pseudoionone
   note: natural substrates
   ids: MetaCyc RXN-12394
- no enzyme assigned: all-trans-lycopene + dioxygen = 8,10-diapocarotene-8,10-dial + pseudoionone + geranial
   note: natural substrates
   ids: MetaCyc RXN-12395
- no enzyme assigned: all-trans-lycopene + dioxygen = pseudoionone + 10,6-diapocarotene-10,6-dial + sulcatone
   note: natural substrates
   ids: MetaCyc RXN-12396
-  (EC 1.13.12): all-trans-lycopene + dioxygen = sulcatone + bixin aldehyde
   note: natural substrates
   ids: MetaCyc RXN-8236
- carotenoid-9',10'-cleaving dioxygenase (EC 1.13.11.71) [Homo sapiens BCO2; Mus musculus Bco2]: all-trans-10'-apo-beta-carotenal + dioxygen = beta-ionone + 4,9-dimethyldodeca-2,4,6,8,10-pentaene-1,12-dial
   note: natural substrates
   ids: MetaCyc RXN-14334
- carotenoid-9',10'-cleaving dioxygenase (EC 1.13.11.71) [Homo sapiens BCO2; Mus musculus Bco2]: lutein + dioxygen = 3-hydroxy-beta-ionone + 3-hydroxy-9-apo-delta-caroten-9-one + 4,9-dimethyldodeca-2,4,6,8,10-pentaene-1,12-dial
   note: natural substrates
   ids: MetaCyc RXN-7884
- carotenoid-9',10'-cleaving dioxygenase (EC 1.13.11.71) [Homo sapiens BCO2; Mus musculus Bco2]: violaxanthin + dioxygen = 5,6-epoxy-3-hydroxy-9-apo-beta-caroten-9-one + 4,9-dimethyldodeca-2,4,6,8,10-pentaene-1,12-dial
   note: natural substrates
   ids: MetaCyc RXN-7886
- all-trans-10'-apo-beta-carotenal 13,14-cleaving dioxygenase (EC 1.13.11.70) [Arabidopsis thaliana CCD8]: all-trans-10'-apo-beta-carotenal + O2 = 13-apo-beta-carotenone + (2E,4E,6E)-4-methylocta-2,4,6-trienedial
   note: natural substrates
   ids: MetaCyc RXN-12393; BRENDA BR50253
Gene names in square brackets are Swiss-Prot proteins with that EC number.